Data on one enzyme class from the literature (BRENDA) (part 2 of 22)

Enzyme: EC 1.8.1.9: thioredoxin-disulfide reductase.
Protein:
- further papers [Singh 2009, Wagner 2010, Javvadi 2010, Vergara 2010, Carvalho 2011, Myers 2009, Prast-Nielsen 2010, Mandal 2010, Kapoor 2009, Rigobello 2010, Turanov 2010b, Yan 2009, Hudson 2010, Lepistoe 2009, Jacquot 2009, Kapoor 2011, Snider 2010, Oliveira 2010, Arias 2012, Dai 2011, Yuan 2010, Rackham 2011, Yang 2010b, Seo 2010, de Freitas 2011]
- further papers [McCarver 2014, Parrilha 2014, Lu 2013, Pirazzini 2013, Bernal-Bayard 2014, Smiri 2013, Najera 2017, Fernandez 2014, Temel 2017, Ren 2018, Liao 2017]
- 3 isoforms TR1, TR2, TR3; RN5CATOMT; Rattus norvegicus [Sun 2001]
- 3 isoforms TrxR1, TrxR2, TrxR3, encoded by 3 genes; Drosophila melanogaster [Missirlis 2002]
- Apoe-/- mice; Mus musculus [Arbones-Mainar 2007]
- Cercopithecus aethiops sabaeus, African green monkey; Chlorocebus aethiops [Kang 2006]
- EMBL accession numbers Z23109, Z23108; Arabidopsis thaliana [Jacquot 1994]
- HeLa cells; Homo sapiens [Lik-Shing Tsang 1981, Liu 1997, Gorlatov 1999]
- K1; Aeropyrum pernix [Jeon 2002]
- Y; Cereibacter sphaeroides, Cereibacter sphaeroides Y [Clement-Metral 1986]
- cytosolic and mitochondrial isoforms; Bos taurus [Watabe 1999]
- enzyme with active site mutation; Escherichia coli [Prongay 1989]
- guinea pig; Cavia porcellus [Schallreuter 1986]
- involvement of thioredoxin reductase in the dimethyl sulphoxide reductase system; Saccharomyces cerevisiae [Gibson 1985]
- male Kunming mice; Mus musculus [Zhang 2008a]
- overproducing strain, trxB gene in a pUC vector; Escherichia coli [Gleason 1990]
- recombinant; Drosophila melanogaster, Plasmodium falciparum, Rattus norvegicus, Homo sapiens [Gromer 2002, Chew 2008, Cao 2007]
- spinach; Spinacia oleracea [Florencio 1988]
- strain ATCC 23270; Acidithiobacillus ferrooxidans [Wang 2009]
- thioredoxin reductase with additional glutathione reductase, EC 1.8.1.7, activity; Haemonchus contortus [Lu 2013]
- transgenic mice with cardiac-specific expression of a dominant-negative 14-3-3h protein mutant (DN 14-3-3h) after induction of experimental diabetes. Marked downregulation of thioredoxin reductase in DN 14-3-3h mice compared to wild-type mice after induction of diabetes; Mus musculus [Thandavarayan 2008]
- A0A072VJM3; Medicago truncatula [Montrichard 2019]
- A6XJ27; Medicago truncatula [Alkhalfioui 2006]
- BBOV_I002190 (A7AW73); Babesia bovis [Regner 2014]
- BC_5159 (Q815J1); Bacillus cereus, Bacillus cereus ATCC 14579 [Shoor 2021]
- CvNTR-C (B9ZYY5); Chlorella vulgaris, Chlorella vulgaris Beijerinck IAM C-27 [Machida 2009]
- D7PBZ6 (Chinese honeybee); Apis cerana cerana [Yang 2010a]
- Exosc6 (Q8BTW3); Mus musculus [Eckenroth 2007a, Eckenroth 2007b]
- G5DA76; Chironomus riparius [Nair 2012]
- LOC100829068 (A0A0Q3NCX3); Brachypodium distachyon [Najera 2017]
- ntr (Q8VX47) (ntr (Q8VX47): cv. Chineses Spring); Triticum aestivum [Serrato 2002]
- NTR1 (Q39243); Arabidopsis thaliana [Kirkensgaard 2014]
- ntr1 (W8VNN5), ntr3 (W8VVL6), ntr2 (W8VZ54) (ntr1 (W8VNN5): isoform Ntr1; ntr3 (W8VVL6): isoform NtrC; ntr2 (W8VZ54): isoform Ntr2); Euglena gracilis [Tamaki 2015]
- NTR2 (A9LN30); Hordeum vulgare [Kirkensgaard 2009]
- NTR2 (A9LN30) (isoform Ntr2); Hordeum vulgare subsp. vulgare [Kirkensgaard 2014]
- NTR2 (Q39242), NTR1 (Q39243) (NTR2 (Q39242): AtNTRB; NTR1 (Q39243): AtNTRA); Arabidopsis thaliana [Reichheld 2005]
- NTRC (B0FXK2); Hordeum vulgare [Wulff 2011]
- NTRC (O22229); Arabidopsis thaliana [Moon 2015, Toivola 2013, Puerto-Galan 2015, Kim 2017, Perez-Ruiz 2014, Ishiga 2016, Naranjo 2016, Richter 2013, Ojeda 2017, Najera 2017, Nikkanen 2018, Cejudo 2021]
- NTRC (O22229) (ecotype Columbia); Arabidopsis thaliana [Gonzalez 2019, Nikkanen 2019]
- Os07g0657900 (Q70G58); Oryza sativa [Serrato 2004, Perez-Ruiz 2009a]
- PH0178 (O57917); Pyrococcus furiosus, Pyrococcus furiosus OT-3 [Kashima 2003]
- PH1426 (O50134); Pyrococcus horikoshii, Pyrococcus horikoshii DSM 12428 [Kashima 2003]
- Q72SB4; Leptospira interrogans serovar Copenhageni, Leptospira interrogans serovar Copenhageni Fiocruz L1-130 [Sasoni 2016]
- Q8YYV6; Nostoc sp. PCC 7120 = FACHB-418 [Sanchez-Riego 2016]
- SAOUHSC_01499 (Q2FYF3); Staphylococcus aureus, Staphylococcus aureus NCTC 8325, Staphylococcus aureus PS 47 [Mikheyeva 2019]
- SEP1 (B9A1H3); Emiliania huxleyi [Araie 2008]
- TGR (Q962Y6); Schistosoma mansoni [Angelucci 2010]
- TON_1603 (B6YUA8); Thermococcus onnurineus [Choi 2016, Jung 2020]
- TRR1 (P29509); Saccharomyces cerevisiae [Zhang 2009]
- trxB (B0SKV7); Leptospira biflexa serovar Patoc, Leptospira biflexa serovar Patoc ATCC 23582 [Sasoni 2016]
- trxB (P0A9P4); Escherichia coli [Negri 2010]
- trxB (Q5KTZ6) (formerly Bacillus brevis); Brevibacillus choshinensis [Tanaka 2004]
- trxB-3 (Q97W27); Saccharolobus solfataricus [Ruggiero 2009]
- trxB-3 (Q97W27) (enzyme shows additionally NADH oxidase activity); Saccharolobus solfataricus [Ruocco 2004]
- Trxr1 (P91938); Drosophila melanogaster [Jacob 2005, Eckenroth 2007a]
- Trxr1 (P91938) (isoform TR1 and TR2); Drosophila melanogaster [Sun 2001]
- TXNRD1 (O62768); Bos taurus [Du 2009]
- Txnrd1 (O89049); Rattus norvegicus [Johansson 2006, Conterato 2007, Mura 2007, Reyes 2008, Anestal 2008, Rengby 2009, Eriksson 2009, Cheng 2009]
- Txnrd1 (O89049) (Wistar rat); Rattus norvegicus [Park 2008]
- Txnrd1 (O89049) (Wistar rats); Rattus norvegicus [Inarrea 2007]
- Txnrd1 (O89049) (isoform TR1); Rattus norvegicus [Turanov 2010a]
- Txnrd1 (O89049) (male Hooded Lister rats of the Rowett strain); Rattus norvegicus, Rattus norvegicus Rowett [Crosley 2007]
- Txnrd1 (O89049), Txnrd2 (Q9Z0J5) (Txnrd1 (O89049): isoform TrxR1; Txnrd2 (Q9Z0J5): isoform TrxR2); Rattus norvegicus [Sorrentino 2011]

References:
[Gleason 1990] Gleason, F.K.; Lim, C.J.; Gerami-Nejad, M.; Fuchs, J.A. Characterization of Escherichia coli thioredoxins with altered active site residues (1990), Biochemistry, 29, 3701-3709.
[Prongay 1989] Prongay, A.J.; Engelke, D.R.; Williams, C.H. Characterization of two active site mutations of thioredoxin reductase from Escherichia coli [published erratum appears in J Biol Chem 1989 Jul 15;264(20):12113] (1989), J. Biol. Chem., 264, 2656-2664.
[Florencio 1988] Florencio, F.J.; Yee, B.C.; Johnson, T.C.; Buchanan, B. An NADP/thioredoxin system in leaves: purification and characterization of NADP-thioredoxin reductase and thioredoxin h from spinach (1988), Arch. Biochem. Biophys., 266, 496-507.
[Clement-Metral 1986] Clement-Metral, J.D.; Höög, J.O.; Holmgren, A. Characterization of the thioredoxin system in the facultative phototroph Rhodobacter sphaeroides Y [published erratum appears in Eur J Biochem 1987 May 4;164(3):713] (1986), Eur. J. Biochem., 161, 119-126.
[Schallreuter 1986] Schallreuter, K.U.; Wood, J.M. The role of thioredoxin reductase in the reduction of free radicals at the surface of the epidermis (1986), Biochem. Biophys. Res. Commun., 136, 630-637.
[Gibson 1985] Gibson, R.M.; Large, P.J. The involvement of thioredoxin and thioredoxin reductase in the dimethyl sulphoxide reductase system of Saccharomyces cerevisiae (1985), FEMS Microbiol. Lett., 26, 89-94.
[Lik-Shing Tsang 1981] Lik-Shing Tsang, M.; Weatherbee, J.A. Thioredoxin, glutaredoxin, and thioredoxin reductase from cultured HeLa cells (1981), Proc. Natl. Acad. Sci. USA, 78, 7478-7482.
[Jacquot 1994] Jacquot, J.P.; Rivera-Madrid, R.; Marinho, P.; Kollarova, M.; Le Marechal, P.; Miginiac-Maslow, M.; Meyer, Y. Arabidopsis thaliana NADPH thioredoxin reductase. cDNA characterization and expression of the recombinant protein in Escherichia coli (1994), J. Mol. Biol., 235, 1357-1363.
[Serrato 2002] Serrato, A.J.; Perez-Ruiz, J.M.; Cejudo, F.J. Cloning of thioredoxin h reductase and characterization of the thioredoxin reductase-thioredoxin h system from wheat (2002), Biochem. J., 367, 491-497.
[Liu 1997] Liu, S.Y.; Stadtman, T. Heparin-binding properties of selenium-containing thioredoxin reductase from HeLa cells and human lung adenocarcinoma cells (1997), Proc. Natl. Acad. Sci. USA, 94, 6138-6141.
[Sun 2001] Sun, Q.A.; Zappacosta, F.; Factor, V.M.; Wirth, P.J.; Hatfield, D.L.; Gladyshev, V.N. Heterogeneity within animal thioredoxin reductases. Evidence for alternative first exon splicing (2001), J. Biol. Chem., 276, 3106-3114.
[Gromer 2002] Gromer, S.; Gross, J.H. Methylseleninate is a substrate rather than an inhibitor of mammalian thioredoxin reductase: implications for the antitumor effects of selenium (2002), J. Biol. Chem., 277, 9701-9706.
[Missirlis 2002] Missirlis, F.; Ulschmid, J.K.; Hirosawa-Takamori, M.; Gronke, S.; Schafer, U.; Becker, K.; Phillips, J.P.; Jackle, H. Mitochondrial and cytoplasmic thioredoxin reductase variants encoded by a single Drosophila gene are both essential for viability (2002), J. Biol. Chem., 277, 11521-11526.
[Watabe 1999] Watabe, S.; Makino, Y.; Ogawa, K.; Hiroi, T.; Yamamoto, Y.; Takahashi, S.Y. Mitochondrial thioredoxin reductase in bovine adrenal cortex its purification, properties, nucleotide/amino acid sequences, and identification of selenocysteine (1999), Eur. J. Biochem., 264, 74-84.
[Gorlatov 1999] Gorlatov, S.N.; Stadtman, T.C. Human selenium-dependent thioredoxin reductase from HeLa cells: properties of forms with differing heparin affinities (1999), Arch. Biochem. Biophys., 369, 133-142.
[Jeon 2002] Jeon, S.J.; Ishikawa, K. Identification and characterization of thioredoxin and thioredoxin reductase from Aeropyrum pernix K1 (2002), Eur. J. Biochem., 269, 5423-5430.
[Reichheld 2005] Reichheld, J.P.; Meyer, E.; Khafif, M.; Bonnard, G.; Meyer, Y. AtNTRB is the major mitochondrial thioredoxin reductase in Arabidopsis thaliana (2005), FEBS Lett., 579, 337-342.
[Jacob 2005] Jacob, J.; Schirmer, R.H.; Gromer, S. The conserved histidine 106 of large thioredoxin reductases is likely to have a structural role but not a base catalyst function (2005), FEBS Lett., 579, 745-748.
[Serrato 2004] Serrato, A.J.; Perez-Ruiz, J.M.; Spinola, M.C.; Cejudo, F.J. A novel NADPH thioredoxin reductase, localized in the chloroplast, which deficiency causes hypersensitivity to abiotic stress in Arabidopsis thaliana (2004), J. Biol. Chem., 279, 43821-43827.
[Tanaka 2004] Tanaka, R.; Kosugi, K.; Mizukami, M.; Ishibashi, M.; Tokunaga, H.; Tokunaga, M. Expression and purification of thioredoxin (TrxA) and thioredoxin reductase (TrxB) from Brevibacillus choshinensis (2004), Protein Expr. Purif., 37, 385-391.
[Johansson 2006] Johansson, L.; Arscott, L.D.; Ballou, D.P.; Williams, C.H.; Arner, E.S. Studies of an active site mutant of the selenoprotein thioredoxin reductase: the Ser-Cys-Cys-Ser motif of the insect orthologue is not sufficient to replace the Cys-Sec dyad in the mammalian enzyme (2006), Free Radic. Biol. Med., 41, 649-656.
[Alkhalfioui 2006] Alkhalfioui, F.; Renard, M.; Montrichard, F. Unique properties of NADP-thioredoxin reductase C in legumes (2006), J. Exp. Bot., 58, 969-978.
[Kang 2006] Kang, H.J.; Hong, S.M.; Kim, B.C.; Park, E.H.; Ahn, K.; Lim, C.J. Effects of heterologous expression of thioredoxin reductase on the level of reactive oxygen species in COS-7 cells (2006), Mol. Cell, 22, 113-118.
[Ruocco 2004] Ruocco, M.R.; Ruggiero, A.; Masullo, L.; Arcari, P.; Masullo, M. A 35 kDa NAD(P)H oxidase previously isolated from the archaeon Sulfolobus solfataricus is instead a thioredoxin reductase. (2004), Biochimie, 86, 883-892.
[Crosley 2007] Crosley, L.K.; Meplan, C.; Nicol, F.; Rundloef, A.K.; Arner, E.S.; Hesketh, J.E.; Arthur, J.R. Differential regulation of expression of cytosolic and mitochondrial thioredoxin reductase in rat liver and kidney (2007), Arch. Biochem. Biophys., 459, 178-188.
[Conterato 2007] Conterato, G.M.; Augusti, P.R.; Somacal, S.; Einsfeld, L.; Sobieski, R.; Torres, J.R.; Emanuelli, T. Effect of lead acetate on cytosolic thioredoxin reductase activity and oxidative stress parameters in rat kidneys (2007), Basic Clin. Pharmacol. Toxicol., 101, 96-100.
[Inarrea 2007] Inarrea, P.; Moini, H.; Han, D.; Rettori, D.; Aguilo, I.; Alava, M.A.; Iturralde, M.; Cadenas, E. Mitochondrial respiratory chain and thioredoxin reductase regulate intermembrane Cu,Zn-superoxide dismutase activity: implications for mitochondrial energy metabolism and apoptosis (2007), Biochem. J., 405, 173-179.
[Thandavarayan 2008] Thandavarayan, R.A.; Watanabe, K.; Ma, M.; Veeraveedu, P.T.; Gurusamy, N.; Palaniyandi, S.S.; Zhang, S.; Muslin, A.J.; Kodama, M.; Aizawa, Y. 14-3-3 protein regulates Ask1 signaling and protects against diabetic cardiomyopathy (2008), Biochem. Pharmacol., 75, 1797-1806.
[Eckenroth 2007a] Eckenroth, B.E.; Rould, M.A.; Hondal, R.J.; Everse, S.J. Structural and biochemical studies reveal differences in the catalytic mechanisms of mammalian and Drosophila melanogaster thioredoxin reductases (2007), Biochemistry, 46, 4694-4705.
[Eckenroth 2007b] Eckenroth, B.E.; Lacey, B.M.; Lothrop, A.P.; Harris, K.M.; Hondal, R.J. Investigation of the C-terminal redox center of high-Mr thioredoxin reductase by protein engineering and semisynthesis (2007), Biochemistry, 46, 9472-9483.
[Zhang 2008a] Zhang, J.; Wang, X.; Lu, H. Amifostine increases cure rate of cisplatin on ascites hepatoma 22 via selectively protecting renal thioredoxin reductase (2008), Cancer Lett., 260, 127-136.
[Park 2008] Park, S.M.; Jung, J.S.; Jang, M.S.; Kang, K.S.; Kang, S.K. Transforming growth factor-beta1 regulates the fate of cultured spinal cord-derived neural progenitor cells (2008), Cell Prolif., 41, 248-264.
[Chew 2008] Chew, E.H.; Lu, J.; Bradshaw, T.D.; Holmgren, A. Thioredoxin reductase inhibition by antitumor quinols: a quinol pharmacophore effect correlating to antiproliferative activity (2008), FASEB J., 22, 2072-2083.
[Mura 2007] Mura, P.; Camalli, M.; Bindoli, A.; Sorrentino, F.; Casini, A.; Gabbiani, C.; Corsini, M.; Zanello, P.; Rigobello, M.P.; Messori, L. Activity of rat cytosolic thioredoxin reductase is strongly decreased by trans-[bis(2-amino-5-methylthiazole)tetrachlororuthenate(III)]: first report of relevant thioredoxin reductase inhibition for a ruthenium compound (2007), J. Med. Chem., 50, 5871-5874.
[Cao 2007] Cao, Z.; Bhella, D.; Lindsay, J.G. Reconstitution of the mitochondrial PrxIII antioxidant defence pathway: general properties and factors affecting PrxIII activity and oligomeric state (2007), J. Mol. Biol., 372, 1022-1033.
[Arbones-Mainar 2007] Arbones-Mainar, J.M.; Ross, K.; Rucklidge, G.J.; Reid, M.; Duncan, G.; Arthur, J.R.; Horgan, G.W.; Navarro, M.A.; Carnicer, R.; Arnal, C.; Osada, J.; de Roos, B. Extra virgin olive oils increase hepatic fat accumulation and hepatic antioxidant protein levels in APOE-/- mice (2007), J. Proteome Res., 6, 4041-4054.
[Reyes 2008] Reyes, D.Y.; Zuber, P. Activation of transcription initiation by Spx: formation of transcription complex and identification of a Cis-acting element required for transcriptional activation (2008), Mol. Microbiol., 69, 765-779.
[Anestal 2008] Anestal, K.; Prast-Nielsen, S.; Cenas, N.; Arner, E.S. Cell death by SecTRAPs: thioredoxin reductase as a prooxidant killer of cells (2008), PLoS ONE, 3, e1846.
[Kirkensgaard 2009] Kirkensgaard, K.G.; Haegglund, P.; Finnie, C.; Svensson, B.; Henriksen, A. Structure of Hordeum vulgare NADPH-dependent thioredoxin reductase 2. Unwinding the reaction mechanism (2009), Acta Crystallogr. Sect. D, 65, 932-941.
[Zhang 2009] Zhang, Z.; Bao, R.; Zhang, Y.; Yu, J.; Zhou, C.Z.; Chen, Y. Crystal structure of Saccharomyces cerevisiae cytoplasmic thioredoxin reductase Trr1 reveals the structural basis for species-specific recognition of thioredoxin (2009), Biochim. Biophys. Acta, 1794, 124-128.
[Ruggiero 2009] Ruggiero, A.; Masullo, M.; Ruocco, M.R.; Grimaldi, P.; Lanzotti, M.A.; Arcari, P.; Zagari, A.; Vitagliano, L. Structure and stability of a thioredoxin reductase from Sulfolobus solfataricus: a thermostable protein with two functions (2009), Biochim. Biophys. Acta, 1794, 554-562.
[Du 2009] Du, Y.; Wu, Y.; Cao, X.; Cui, W.; Zhang, H.; Tian, W.; Ji, M.; Holmgren, A.; Zhong, L. Inhibition of mammalian thioredoxin reductase by black tea and its constituents: implications for anticancer actions (2009), Biochimie, 91, 434-444.
[Wang 2009] Wang, Y.; Zhang, X.; Liu, Q.; Ai, C.; Mo, H.; Zeng, J. Expression, purification and molecular structure modeling of thioredoxin (Trx) and thioredoxin reductase (TrxR) from Acidithiobacillus ferrooxidans (2009), Curr. Microbiol., 59, 35-41.
[Perez-Ruiz 2009a] Perez-Ruiz, J.M.; Cejudo, F.J. A proposed reaction mechanism for rice NADPH thioredoxin reductase C, an enzyme with protein disulfide reductase activity (2009), FEBS Lett., 583, 1399-1402.
[Rengby 2009] Rengby, O.; Cheng, Q.; Vahter, M.; Joernvall, H.; Arner, E.S. Highly active dimeric and low-activity tetrameric forms of selenium-containing rat thioredoxin reductase 1 (2009), Free Radic. Biol. Med., 46, 893-904.
[Eriksson 2009] Eriksson, S.E.; Prast-Nielsen, S.; Flaberg, E.; Szekely, L.; Arner, E.S. High levels of thioredoxin reductase 1 modulate drug-specific cytotoxic efficacy (2009), Free Radic. Biol. Med., 47, 1661-1671.
[Araie 2008] Araie, H.; Suzuki, I.; Shiraiwa, Y. Identification and characterization of a selenoprotein, thioredoxin reductase, in a unicellular marine haptophyte alga, Emiliania huxleyi (2008), J. Biol. Chem., 283, 35329-35336.
[Cheng 2009] Cheng, Q.; Sandalova, T.; Lindqvist, Y.; Arner, E.S. Crystal structure and catalysis of the selenoprotein thioredoxin reductase 1 (2009), J. Biol. Chem., 284, 3998-4008.
[Turanov 2010a] Turanov, A.A.; Kehr, S.; Marino, S.M.; Yoo, M.H.; Carlson, B.A.; Hatfield, D.L.; Gladyshev, V.N. Mammalian thioredoxin reductase 1: roles in redox homoeostasis and characterization of cellular targets (2010), Biochem. J., 430, 285-293.
[Singh 2009] Singh, D.V.; Misra, K. Curcuminoids as inhibitors of thioredoxin reductase: a receptor based pharmacophore study with distance mapping of the active site (2009), Bioinformation, 4, 187-192.
[Wagner 2010] Wagner, C.; Sudati, J.H.; Nogueira, C.W.; Rocha, J.B. In vivo and in vitro inhibition of mice thioredoxin reductase by methylmercury (2010), Biometals, 23, 1171-1177.
[Sorrentino 2011] Sorrentino, F.; Karioti, A.; Gratteri, P.; Rigobello, M.P.; Scutari, G.; Messori, L.; Bindoli, A.; Chioccioli, M.; Gabbiani, C.; Bergonzi, M.C.; Bilia, A.R. Hypericins and thioredoxin reductase: Biochemical and docking studies disclose the molecular basis for effective inhibition by naphthodianthrones (2011), Bioorg. Med. Chem., 19, 631-641.
[Machida 2009] Machida, T.; Kato, E.; Ishibashi, A.; Sato, J.; Kawasaki, S.; Niimura, Y.; Honjoh, K.; Miyamoto, T. Expression pattern of a chloroplast NADPH-dependent thioredoxin reductase in Chlorella vulgaris during hardening and its interaction with 2-Cys peroxiredoxin (2009), Biosci. Biotechnol. Biochem., 73, 695-701.
[Javvadi 2010] Javvadi, P.; Hertan, L.; Kosoff, R.; Datta, T.; Kolev, J.; Mick, R.; Tuttle, S.W.; Koumenis, C. Thioredoxin reductase-1 mediates curcumin-induced radiosensitization of squamous carcinoma cells (2010), Cancer Res., 70, 1941-1950.
[Vergara 2010] Vergara, E.; Casini, A.; Sorrentino, F.; Zava, O.; Cerrada, E.; Rigobello, M.P.; Bindoli, A.; Laguna, M.; Dyson, P.J. Anticancer therapeutics that target selenoenzymes: synthesis, characterization, in vitro cytotoxicity, and thioredoxin reductase inhibition of a series of gold(I) complexes containing hydrophilic phosphine ligands (2010), ChemMedChem, 5, 96-102.
[Yang 2010a] Yang, H.; Kang, M.; Guo, X.; Xu, B. Cloning, structural features, and expression analysis of the gene encoding thioredoxin reductase 1 from Apis cerana cerana (2010), Comp. Biochem. Physiol. B, 156, 229-236.
[Carvalho 2011] Carvalho, C.M.; Lu, J.; Zhang, X.; Arner, E.S.; Holmgren, A. Effects of selenite and chelating agents on mammalian thioredoxin reductase inhibited by mercury: implications for treatment of mercury poisoning (2011), FASEB J., 25, 370-381.
[Myers 2009] Myers, J.M.; Myers, C.R. The effects of hexavalent chromium on thioredoxin reductase and peroxiredoxins in human bronchial epithelial cells (2009), Free Radic. Biol. Med., 47, 1477-1485.
[Prast-Nielsen 2010] Prast-Nielsen, S.; Cebula, M.; Pader, I.; Arner, E.S. Noble metal targeting of thioredoxin reductase--covalent complexes with thioredoxin and thioredoxin-related protein of 14 kDa triggered by cisplatin (2010), Free Radic. Biol. Med., 49, 1765-1778.
[Mandal 2010] Mandal, P.K.; Seiler, A.; Perisic, T.; Koelle, P.; Banjac Canak, A.; Foerster, H.; Weiss, N.; Kremmer, E.; Lieberman, M.W.; Bannai, S.; Kuhlencordt, P.; Sato, H.; Bornkamm, G.W.; Conrad, M. System x(c)- and thioredoxin reductase 1 cooperatively rescue glutathione deficiency (2010), J. Biol. Chem., 285, 22244-22253.
[Angelucci 2010] Angelucci, F.; Dimastrogiovanni, D.; Boumis, G.; Brunori, M.; Miele, A.E.; Saccoccia, F.; Bellelli, A. Mapping the catalytic cycle of Schistosoma mansoni thioredoxin glutathione reductase by X-ray crystallography (2010), J. Biol. Chem., 285, 32557-32567.
[Kapoor 2009] Kapoor, G.; Banyal, H.S. Glutathione reductase and thioredoxin reductase: novel antioxidant enzymes from Plasmodium berghei (2009), Korean J. Parasitol., 47, 421-424.
[Rigobello 2010] Rigobello, M.P.; Bindoli, A. Mitochondrial thioredoxin reductase purification, inhibitor studies, and role in cell signaling (2010), Methods Enzymol., 474, 109-122.
[Turanov 2010b] Turanov, A.A.; Hatfield, D.L.; Gladyshev, V.N. Characterization of protein targets of mammalian thioredoxin reductases (2010), Methods Enzymol., 474, 245-254.
[Yan 2009] Yan, C.; Shieh, B.; Reigan, P.; Zhang, Z.; Colucci, M.A.; Chilloux, A.; Newsome, J.J.; Siegel, D.; Chan, D.; Moody, C.J.; Ross, D. Potent activity of indolequinones against human pancreatic cancer: identification of thioredoxin reductase as a potential target (2009), Mol. Pharmacol., 76, 163-172.
[Hudson 2010] Hudson, A.L.; Sotirchos, I.M.; Davey, M.W. Substrate specificity of the mitochondrial thioredoxin reductase of the parasitic nematode Haemonchus contortus (2010), Parasitol. Res., 107, 487-493.
[Lepistoe 2009] Lepistoe, A.; Kangasjaervi, S.; Luomala, E.M.; Brader, G.; Sipari, N.; Keraenen, M.; Keinaenen, M.; Rintamaeki, E. Chloroplast NADPH-thioredoxin reductase interacts with photoperiodic development in Arabidopsis (2009), Plant Physiol., 149, 1261-1276.
[Negri 2010] Negri, A.; Rodriguez-Larrea, D.; Marco, E.; Jimenez-Ruiz, A.; Sanchez-Ruiz, J.; Gago, F. Protein-protein interactions at an enzyme-substrate interface: Characterization of transient reaction intermediates throughout a full catalytic cycle of Escherichia coli thioredoxin reductase (2010), Proteins Struct. Funct. Bioinform., 78, 36-51.
[Jacquot 2009] Jacquot, J.P.; Eklund, H.; Rouhier, N.; Schuermann, P. Structural and evolutionary aspects of thioredoxin reductases in photosynthetic organisms (2009), Trends Plant Sci., 14, 336-343.
[Kapoor 2011] Kapoor, G.; Banyal, H. Purification and characterization of Plasmodium berghei thioredoxin reductase (2011), Asian-australas. J. Anim. Sci., 5, 145-152.
[Snider 2010] Snider, G.; Grout, L.; Ruggles, E.L.; Hondal, R.J. Methaneseleninic acid is a substrate for truncated mammalian thioredoxin reductase: implications for the catalytic mechanism and redox signaling (2010), Biochemistry, 49, 10329-10338.
[Oliveira 2010] Oliveira, M.A.; Discola, K.F.; Alves, S.V.; Medrano, F.J.; Guimaraes, B.G.; Netto, L.E. Insights into the specificity of thioredoxin reductase-thioredoxin interactions. A structural and functional investigation of the yeast thioredoxin system (2010), Biochemistry, 49, 3317-3326.
[Wulff 2011] Wulff, R.P.; Lundqvist, J.; Rutsdottir, G.; Hansson, A.; Stenbaek, A.; Elmlund, D.; Elmlund, H.; Jensen, P.E.; Hansson, M. The activity of barley NADPH-dependent thioredoxin reductase C is independent of the oligomeric state of the protein: tetrameric structure determined by cryo-electron microscopy (2011), Biochemistry, 50, 3713-3723.
[Arias 2012] Arias, D.G.; Regner, E.L.; Iglesias, A.A.; Guerrero, S.A. Entamoeba histolytica thioredoxin reductase: molecular and functional characterization of its atypical properties (2012), Biochim. Biophys. Acta, 1820, 1859-1866.
[Dai 2011] Dai, C.; Wang, M.H. Isolation and characterization of thioredoxin and NADPH-dependent thioredoxin reductase from tomato (Solanum lycopersicum) (2011), BMB Rep., 44, 692-697.
[Yuan 2010] Yuan, L.; Kim, H. Characterization of human cytosolic thioredoxin reductase by site-specific mutagenesis (2010), Bull. Korean Chem. Soc., 31, 3515-3516.
[Nair 2012] Nair, P.M.; Choi, J. Characterization and transcriptional regulation of thioredoxin reductase 1 on exposure to oxidative stress inducing environmental pollutants in Chironomus riparius (2012), Comp. Biochem. Physiol. B, 161, 134-139.
[Rackham 2011] Rackham, O.; Shearwood, A.M.; Thyer, R.; McNamara, E.; Davies, S.M.; Callus, B.A.; Miranda-Vizuete, A.; Berners-Price, S.J.; Cheng, Q.; Arner, E.S.; Filipovska, A. Substrate and inhibitor specificities differ between human cytosolic and mitochondrial thioredoxin reductases: Implications for development of specific inhibitors (2011), Free Radic. Biol. Med., 50, 689-699.
[Yang 2010b] Yang, X.; Ma, K. Characterization of a thioredoxin-thioredoxin reductase system from the hyperthermophilic bacterium Thermotoga maritima (2010), J. Bacteriol., 192, 1370-1376.
[Seo 2010] Seo, H.J.; Lee, Y.N. Characterization of Deinococcus radiophilus thioredoxin reductase active with both NADH and NADPH (2010), J. Microbiol., 48, 637-643.
[de Freitas 2011] de Freitas, A.S.; Rocha, J.B. Diphenyl diselenide and analogs are substrates of cerebral rat thioredoxin reductase: a pathway for their neuroprotective effects (2011), Neurosci. Lett., 503, 1-5.
[McCarver 2014] McCarver, A.C.; Lessner, D.J. Molecular characterization of the thioredoxin system from Methanosarcina acetivorans (2014), FEBS J., 281, 4598-7611.
[Moon 2015] Moon, J.C.; Lee, S.; Shin, S.Y.; Chae, H.B.; Jung, Y.J.; Jung, H.S.; Lee, K.O.; Lee, J.R.; Lee, S.Y. Overexpression of Arabidopsis NADPH-dependent thioredoxin reductase C (AtNTRC) confers freezing and cold shock tolerance to plants (2015), Biochem. Biophys. Res. Commun., 463, 1225-1229 .
[Regner 2014] Regner, E.L.; Thompson, C.S.; Iglesias, A.A.; Guerrero, S.A.; Arias, D.G. Biochemical characterization of thioredoxin reductase from Babesia bovis (2014), Biochimie, 99, 44-53 .
[Parrilha 2014] Parrilha, G.L.; Ferraz, K.S.; Lessa, J.A.; de Oliveira, K.N.; Rodrigues, B.L.; Ramos, J.P.; Souza-Fagundes, E.M.; Ott, I.; Beraldo, H. Metal complexes with 2-acetylpyridine-N(4)-orthochlorophenylthiosemicarbazone cytotoxicity and effect on the enzymatic activity of thioredoxin reductase and glutathione reductase (2014), Eur. J. Med. Chem., 84, 537-544 .
[Lu 2013] Lu, J.; Vlamis-Gardikas, A.; Kandasamy, K.; Zhao, R.; Gustafsson, T.; Engstrand, L.; Hoffner, S.; Engman, L.; Holmgren, A. Inhibition of bacterial thioredoxin reductase An antibiotic mechanism targeting bacteria lacking glutathione (2013), FASEB J., 27, 1394-1403 .
[Pirazzini 2013] Pirazzini, M.; Bordin, F.; Rossetto, O.; Shone, C.; Binz, T.; Montecucco, C. The thioredoxin reductase-thioredoxin system is involved in the entry of tetanus and botulinum neurotoxins in the cytosol of nerve terminals (2013), FEBS Lett., 587, 150-155 .
[Bernal-Bayard 2014] Bernal-Bayard, P.; Ojeda, V.; Hervas, M.; Cejudo, F.J.; Navarro, J.A.; Velazquez-Campoy, A.; Perez-Ruiz, J.M. Molecular recognition in the interaction of chloroplast 2-Cys peroxiredoxin with NADPH-thioredoxin reductase C (NTRC) and thioredoxin x (2014), FEBS Lett., 588, 4342-4347 .
[Sasoni 2016] Sasoni, N.; Iglesias, A.A.; Guerrero, S.A.; Arias, D.G. Functional thioredoxin reductase from pathogenic and free-living Leptospira spp. (2016), Free Radic. Biol. Med., 97, 1-13 .
[Sanchez-Riego 2016] Sanchez-Riego, A.M.; Mata-Cabana, A.; Galmozzi, C.V.; Florencio, F.J. NADPH-thioredoxin reductase C mediates the response to oxidative stress and thermotolerance in the cyanobacterium Anabaena sp. PCC7120 (2016), Front. Microbiol., 7, 1283 .
[Toivola 2013] Toivola, J.; Nikkanen, L.; Dahlstroem, K.M.; Salminen, T.A.; Lepistoe, A.; Vignols, H.F.; Rintamaeki, E. Overexpression of chloroplast NADPH-dependent thioredoxin reductase in Arabidopsis enhances leaf growth and elucidates in vivo function of reductase and thioredoxin domains (2013), Front. Plant Sci., 4, 389 .
[Puerto-Galan 2015] Puerto-Galan, L.; Perez-Ruiz, J.M.; Guinea, M.; Cejudo, F.J. The contribution of NADPH thioredoxin reductase C (NTRC) and sulfiredoxin to 2-Cys peroxiredoxin overoxidation in Arabidopsis thaliana chloroplasts (2015), J. Exp. Bot., 66, 2957-2966 .
[Choi 2016] Choi, A.R.; Kim, M.S.; Kang, S.G.; Lee, H.S. Dimethyl sulfoxide reduction by a hyperhermophilic archaeon Thermococcus onnurineus NA1 via a cysteine-cystine redox shuttle (2016), J. Microbiol., 54, 31-38 .
[Kim 2017] Kim, M.; Khaleda, L.; Jung, I.; Kim, J.; Lee, S.; Cha, J.; Kim, W. Overexpression of chloroplast-localized NADPH-dependent thioredoxin reductase C (NTRC) enhances tolerance to photo-oxidative and drought stresses in Arabidopsis thaliana (2017), J. Plant Biol., 60, 175-180 .
[Smiri 2013] Smiri, M.; Jelali, N.; El Ghoul, J. Cadmium affects the NADP-thioredoxin reductase/thioredoxin system in germinating pea seeds (2013), J. Plant Interact., 8, 125-133 .
[Perez-Ruiz 2014] Perez-Ruiz, J.; Guinea, M.; Puerto-Galan, L.; Cejudo, F. NADPH thioredoxin reductase C is involved in redox regulation of the Mg-chelatase I subunit in Arabidopsis thaliana chloroplasts (2014), Mol. Plant, 7, 1252-1255 .
[Ishiga 2016] Ishiga, Y.; Ishiga, T.; Ikeda, Y.; Matsuura, T.; Mysore, K. NADPH-dependent thioredoxin reductase C plays a role in nonhost disease resistance against Pseudomonas syringae pathogens by regulating chloroplast-generated reactive oxygen species (2016), PeerJ, 4, e1938 .
[Naranjo 2016] Naranjo, B.; Mignee, C.; Krieger-Liszkay, A.; Hornero-Mendez, D.; Gallardo-Guerrero, L.; Cejudo, F.J.; Lindahl, M. The chloroplast NADPH thioredoxin reductase C, NTRC, controls non-photochemical quenching of light energy and photosynthetic electron transport in Arabidopsis (2016), Plant Cell Environ., 39, 804-822 .
[Richter 2013] Richter, A.S.; Peter, E.; Rothbart, M.; Schlicke, H.; Toivola, J.; Rintamaeki, E.; Grimm, B. Posttranslational influence of NADPH-dependent thioredoxin reductase C on enzymes in tetrapyrrole synthesis (2013), Plant Physiol., 162, 63-73 .
[Ojeda 2017] Ojeda, V.; Perez-Ruiz, J.M.; Gonzalez, M.; Najera, V.A.; Sahrawy, M.; Serrato, A.J.; Geigenberger, P.; Cejudo, F.J. NADPH thioredoxin reductase C and thioredoxins act concertedly in seedling development (2017), Plant Physiol., 174, 1436-1448 .
[Tamaki 2015] Tamaki, S.; Maruta, T.; Sawa, Y.; Shigeoka, S.; Ishikawa, T. Biochemical and physiological analyses of NADPH-dependent thioredoxin reductase isozymes in Euglena gracilis (2015), Plant Sci., 236, 29-36 .
[Najera 2017] Najera, V.A.; Gonzalez, M.C.; Perez-Ruiz, J.M.; Cejudo, F.J. An event of alternative splicing affects the expression of the NTRC gene, encoding NADPH-thioredoxin reductase C, in seed plants (2017), Plant Sci., 258, 21-28 .
[Fernandez 2014] Fernandez, J.; Wilson, R. Characterizing roles for the glutathione reductase, thioredoxin reductase and thioredoxin peroxidase-encoding genes of Magnaporthe oryzae during rice blast disease (2014), PLoS ONE, 9, e87300 .
[Kirkensgaard 2014] Kirkensgaard, K.; Hagglund, P.; Shahpiri, A.; Finnie, C.; Henriksen, A.; Svensson, B. A novel twist on molecular interactions between thioredoxin and nicotinamide adenine dinucleotide phosphate-dependent thioredoxin reductase (2014), Proteins, 82, 607-619 .
[Temel 2017] Temel, Y.; Kufrevioglu, Ã.; Ciftci, M. Investigation of the effects of purification and characterization of turkey (Meleagris gallopavo) liver mitochondrial thioredoxin reductase enzyme and some metal ions on enzyme activity (2017), Turk. J. Chem., 41, 48-60 .
[Kashima 2003] Kashima, Y.; Ishikawa, K. A hyperthermostable novel protein-disulfide oxidoreductase is reduced by thioredoxin reductase from hyperthermophilic archaeon Pyrococcus horikoshii (2003), Arch. Biochem. Biophys., 418, 179-185 .
[Jung 2020] Jung, H.-C.; Lim , J.K.; Yang, T.-J.; Kang, S.G.; Lee, H.S. Direct electron transfer between the frhAGB-encoded hydrogenase and thioredoxin reductase in the nonmethanogenic archaeon Thermococcus onnurineus NA1 (2020), Appl. Environ. Microbiol., 86, e02630-19 .
[Shoor 2021] Shoor, M.; Gudim, I.; Hersleth, H.P.; Hammerstad, M. Thioredoxin reductase from Bacillus cereus exhibits distinct reduction and NADPH-binding properties (2021), FEBS open bio, 11, 3019-3031 .
[Ren 2018] Ren, X.; Zou, L.; Lu, J.; Holmgren, A. Selenocysteine in mammalian thioredoxin reductase and application of ebselen as a therapeutic (2018), Free Radic. Biol. Med., 127, 238-247 .
[Liao 2017] Liao, X.; Yang, F.; Li, H.; So, P.K.; Yao, Z.; Xia, W.; Sun, H. Targeting the thioredoxin reductase-thioredoxin system from Staphylococcus aureus by silver ions (2017), Inorg. Chem., 56, 14823-14830 .
[Gonzalez 2019] Gonzalez, M.; Delgado-Requerey, V.; Ferrandez, J.; Serna, A.; Cejudo, F.J. Insights into the function of NADPH thioredoxin reductase C (NTRC) based on identification of NTRC-interacting proteins in vivo (2019), J. Exp. Bot., 70, 5787-5798 .
[Mikheyeva 2019] Mikheyeva, I.; Thomas, J.; Kolar, S.; Corvaglia, A.; Gaia, N.; Leo, S.; Francois, P.; Liu, G.; Rawat, M.; Cheung, A. YpdA, a putative bacillithiol disulfide reductase, contributes to cellular redox homeostasis and virulence in Staphylococcus aureus (2019), Mol. Microbiol., 111, 1039-1056 .
[Nikkanen 2019] Nikkanen, L.; Guinea Diaz, M.; Toivola, J.; Tiwari, A.; Rintamaeki, E. Multilevel regulation of non-photochemical quenching andstate transitions by chloroplast NADPH-dependent thioredoxin reductase (2019), Physiol. Plant., 166, 211-225 .
[Nikkanen 2018] Nikkanen, L.; Toivola, J.; Trotta, A.; Diaz, M.G.; Tikkanen, M.; Aro, E.M.; Rintamaeki, E. Regulation of cyclic electron flow by chloroplast NADPH-dependent thioredoxin system (2018), Plant Direct, 2, e00093 .
[Cejudo 2021] Cejudo, F.J.; Gonzalez, M.C.; Perez-Ruiz, J.M. Redox regulation of chloroplast metabolism (2021), Plant Physiol., 186, 9-21 .
[Montrichard 2019] Montrichard, F.; Frendo, P.; Rey, P.; Buchanan, B. Role of thioredoxins and NADP-thioredoxin reductases in legume seeds and seedlings (2019), The Model Legume Medicago truncatula (ed. de Bruijn F.), 2019, 80-91 .